# ModE regulon

Organism: Mesorhizobium loti MAFF303099
Source: RegPrecise 3
Regulator type: Transcription factor
Regulation mode: repressor (activator)
Size: 3 genes in 1 operons
Method: comparative genomics reconstruction; positions are relative to the first gene's start codon

Regulated operons:
- modA-modB-modC. Site: GTTATATTCATGCGGATATATC at -71 (score 5.9). Genes: modA (mll1465): Molybdate ABC transporter, substrate-binding protein; modB (mll1464): Molybdate ABC transporter, permease protein; modC (mll1463): Molybdate ABC transporter, ATP-binding protein.

Biological process: Molybdenum homeostasis
Effector: Molybdate
Regulator family: ModE
Regulator locus tag: mll1462
Regulog: ModE - Rhizobiales
